Organism: Bacteroides thetaiotaomicron (strain ATCC 29148 / DSM 2079 / JCM 5827 / CCUG 10774 / NCTC 10582 / VPI-5482 / E50)

Sub-pathway: chorismate from D-erythrose 4-phosphate and phosphoenolpyruvate
Step 5 of 7: Shikimate kinase, gene aroK (BT_3393), UniProt Q8A2B2, EC 2.7.1.71
  shikimate + ATP = 3-phosphoshikimate + ADP + H(+) [RHEA:13121]
  Cofactors: Mg(2+)
  Location: Cytoplasm
  Evidence for the pathway: by sequence model
Step 7 of 7: Chorismate synthase, gene aroC (BT_2084), UniProt Q8A602, EC 4.2.3.5
  5-O-(1-carboxyvinyl)-3-phosphoshikimate = chorismate + phosphate [RHEA:21020]
  Cofactors: FMNH2
  Function: Catalyzes the anti-1,4-elimination of the C-3 phosphate and the C-6 proR hydrogen from 5-enolpyruvylshikimate-3-phosphate (EPSP) to yield chorismate, which is the branch point compound that serves as the starting substrate for the three terminal pathways of aromatic amino acid biosynthesis. This reaction introduces a second double bond into the aromatic ring system.
  Evidence for the pathway: by sequence model

Pathway: chorismate biosynthesis (metabolic intermediate biosynthesis) in Bacteroides thetaiotaomicron (strain ATCC 29148 / DSM 2079 / JCM 5827 / CCUG 10774 / NCTC 10582 / VPI-5482 / E50).
